ModelSEED model template for archaea, version 6. Each reaction is followed by the functional roles that bring it into a model.

H2O + Glycerone-phosphate => Phosphate + Glycerone (rxn00743; conditional)
  requires: Alkaline phosphatase (EC 3.1.3.1)
H2O [cytosol] + ATP [cytosol] + Phosphate [extracellular] => ADP [cytosol] + 2 Phosphate [cytosol] + H+ [cytosol] (rxn05145; conditional)
  requires: (Phosphate ABC transporter, periplasmic phosphate-binding protein PstS (TC 3.A.1.7.1) AND Phosphate transport system permease protein PstC (TC 3.A.1.7.1) AND Phosphate transport system permease protein PstA (TC 3.A.1.7.1) AND Phosphate transport ATP-binding protein PstB (TC 3.A.1.7.1) AND Phosphate ABC transporter, periplasmic phosphate-binding protein pstS AND Phosphate ABC transporter, permease protein PstA (TC 3.A.1.7.1) AND Phosphate ABC transporter, ATP-binding protein PstB (TC 3.A.1.7.1) AND Phosphate ABC transporter, substrate-binding protein PstS (TC 3.A.1.7.1) AND Phosphate ABC transporter, permease protein PstC (TC 3.A.1.7.1)) OR Putative periplasmic phosphate-binding protein PstS, Mycoplasma type OR ABC transporter, ATP-binding protein
Phosphate [cytosol] + H+ [cytosol] => Phosphate [extracellular] + H+ [extracellular] (rxn05312; conditional)
  requires: Probable low-affinity inorganic phosphate transporter OR Low-affinity inorganic phosphate transporter
PPi [cytosol] + H+ [cytosol] => PPi [extracellular] + H+ [extracellular] (rxn11268; conditional)
  requires: Probable low-affinity inorganic phosphate transporter OR Low-affinity inorganic phosphate transporter

These steps belong to the pathway Phosphorus Metabolism.